magnoflorine biosynthesis (MetaCyc pathway; reactions matched in BKMS-react)

- reticuline N-methyltransferase (EC 2.1.1.337): S-adenosyl-L-methionine + (S)-corytuberine = S-adenosyl-L-homocysteine + (S)-magnoflorine
   note: coclaurine N-methyltransferase; natural substrates
   ids: KEGG R08791; MetaCyc RXN-9315; BRENDA BR51955,BS438442
- (S)-corytuberine synthase (EC 1.14.19.51): (S)-reticuline + reduced [NADPH-hemoprotein reductase] + dioxygen = (S)-corytuberine + oxidized [NADPH-hemoprotein reductase] + H2O
   note: natural substrates, generic, protein
   ids: MetaCyc RXN-9314
Gene names in square brackets are Swiss-Prot proteins with that EC number.